(Glc)3 (GlcNAc)2 (Man)5 (Asn)1
KEGG glycan G10814

[Properties]
  Mass: 1703.5 (Asn)
  Composition: (Glc)3 (GlcNAc)2 (Man)5 (Asn)1

[Cross-references]
  CCSD
  GlyTouCan: G41824PC
  JCGGDB: JCGG-STR030071
